2-butenal
Rattus norvegicus, Comparative Toxicogenomics Database, MeSH C012796

2-butenal results in increased expression of protein:
- Agt, B2m, Ifng, Il1b, Il6, Nppb, Tnf (PMID 30426860)
- Bax, Cycs (PMID 31345100)
- Casp3, Casp9 (PMID 33749501)
- Gstp1 (PMID 11600134)
- Tp53 (PMID 23535401)

2-butenal results in decreased expression of mRNA:
- mt-Atp6, mt-Co1, mt-Co3, mt-Cytb, mt-Nd1, mt-Nd2 (PMID 33749501)

2-butenal results in increased activity of protein:
- Casp3, Casp7, Casp9 (PMID 23535401)
- Gpt (PMID 33749501)
- Nos2 (PMID 30426860)
- Trpa1 (PMID 18568077)

2-butenal results in decreased activity of protein:
- Cat, Gpx1, Sod1 (PMID 30426860)
- Ggt1 (PMID 31345100)

2-butenal results in decreased expression of protein:
- Il1b, Tnf (PMID 23000924)
- Bcl2 (PMID 31345100)

2-butenal affects the expression of protein:
- Casp3, Casp9 (PMID 31345100)

Interactions in context:
- ADH1 protein affects the reduction of 2-butenal (PMID 12604195)
- AKR1A1 protein affects the reduction of 2-butenal (PMID 12604195)
- ALDH3A2 protein affects the oxidation of 2-butenal (PMID 12604195)
- [PTGR1 protein co-treated with NADP] affects the reduction of 2-butenal (PMID 11524419)
- 2-butenal inhibits the reaction [Lipopolysaccharides results in increased activity of RELA protein] (PMID 23000924)

Effects on cell and tissue processes:
- 2-butenal results in increased apoptotic chromosome condensation, in Liver (PMID 33749501)
- 2-butenal results in increased apoptotic DNA fragmentation, in Macrophages, Alveolar, Cell Line (PMID 23535401)
- 1,2-bis(2-aminophenoxy)ethane N,N,N',N'-tetraacetic acid acetoxymethyl ester inhibits the reaction [2-butenal results in increased apoptotic process], in Macrophages, Alveolar, Cell Line (PMID 23535401)
- 2-butenal results in increased apoptotic process, in Macrophages, Alveolar, Cell Line (PMID 23535401)
- 2-butenal results in increased apoptotic process, in Hepatocytes (PMID 33749501)
- 2-butenal results in increased apoptotic process, in Testis (PMID 31345100)
- Acetylcysteine inhibits the reaction [2-butenal results in increased apoptotic process], in Macrophages, Alveolar, Cell Line (PMID 23535401)
- alpha-Tocopherol inhibits the reaction [2-butenal results in increased apoptotic process], in Macrophages, Alveolar, Cell Line (PMID 23535401)
- Ascorbic Acid inhibits the reaction [2-butenal results in increased apoptotic process], in Macrophages, Alveolar, Cell Line (PMID 23535401)
- pifithrin inhibits the reaction [2-butenal results in increased apoptotic process], in Macrophages, Alveolar, Cell Line (PMID 23535401)
- 2-butenal affects ATP metabolic process, in Liver (PMID 33749501)
- [2-butenal affects ATP metabolic process] which results in decreased abundance of Adenosine Triphosphate, in Liver (PMID 33749501)
- 2-butenal results in decreased cytochrome-c oxidase activity, in Liver (PMID 33749501)
- 2-butenal results in decreased electron transfer activity, in Liver, Mitochondria (PMID 33749501)
- 2-butenal results in decreased glutathione biosynthetic process, in Macrophages, Alveolar, Cell Line (PMID 23535401)
- 2-butenal affects glutathione metabolic process, in Liver (PMID 33749501)
- [2-butenal affects glutathione metabolic process] which results in decreased abundance of Glutathione, in Liver (PMID 33749501)
- 2-butenal results in increased L-aspartate:2-oxoglutarate aminotransferase activity, in Serum (PMID 33749501)
- 2-butenal results in increased leukocyte migration involved in inflammatory response, in Liver (PMID 33749501)
- 2-butenal results in increased membrane lipid catabolic process, in Testis (PMID 31345100)
- 2-butenal results in increased membrane lipid catabolic process, in Serum (PMID 30426860)
- 2-butenal results in decreased mitochondrion organization, in Liver, Mitochondria (PMID 33749501)
- 2-butenal results in decreased NADH dehydrogenase (ubiquinone) activity, in Liver (PMID 33749501)
- 2-butenal results in increased reactive oxygen species biosynthetic process, in Testis (PMID 31345100)
- 2-butenal affects reactive oxygen species metabolic process, in Liver (PMID 33749501)
- [2-butenal affects reactive oxygen species metabolic process] which results in increased abundance of Reactive Oxygen Species, in Liver (PMID 33749501)
- 2-butenal results in increased reactive oxygen species metabolic process, in Macrophages, Alveolar, Cell Line (PMID 23535401)
- 2-butenal results in increased release of cytochrome c from mitochondria, in Macrophages, Alveolar, Cell Line (PMID 23535401)
- 2-butenal affects RNA biosynthetic process, in Liver, Mitochondria (PMID 33749501)
- 2-butenal results in decreased succinate dehydrogenase (ubiquinone) activity, in Liver (PMID 33749501)
- 2-butenal results in decreased superoxide dismutase activity, in Liver (PMID 33749501)
- 2-butenal results in decreased ubiquinol-cytochrome-c reductase activity, in Liver (PMID 33749501)
